Glucosylceramide
KEGG compound C01190
Also called: Glucocerebroside; beta-D-Glucosyl-(1<->1)-ceramide; D-Glucosyl-N-acylsphingosine; beta-D-Glucosyl-N-acylsphingosine

## Properties
* Formula: C25H46NO8R

## Reactions
* UDP-glucose + N-Acylsphingosine <=> UDP + Glucosylceramide (R01497, EC 2.4.1.80)
* Glucosylceramide + H2O <=> D-Glucose + N-Acylsphingosine (R01498, EC 3.2.1.45, 3.2.1.62)
* Glucosylceramide + UDP-alpha-D-galactose <=> Lactosylceramide + UDP (R03354, EC 2.4.1.274)
* Lactosylceramide + H2O <=> Glucosylceramide + D-Galactose (R03355, EC 3.2.1.23)
* Glucosylceramide + H2O <=> N-Acylsphingosine + beta-D-Glucose (R12969, EC 3.2.1.62)

## Pathways
* Sphingolipid metabolism (map00600)
* Metabolic pathways (map01100)

## Modules
* Lactosylceramide biosynthesis (M00066)

## Networks
* Sphingolipid degradation (nt06014)
* Sphingolipid degradation (nt06014)
* Lysosome (nt06551)

## Classification
* Compounds with biological roles > Lipids > Glycolipids > Glycosphingolipids

## Comment
* Generic compound in reaction hierarchy
* Same as: G10238

## Cross-references
* PubChem: 4416
* ChEBI: 18368
